Cell cycle map: WEE module
Atlas of Cancer Signalling Network. Organism: Homo sapiens.

WEE1 module WEE1 locates in the nucleus where it phosphorylates and inactivates different forms of CycB1/CDC2 (PMID:8348613). CDC25C can be found in the cytoplasm and in the nucleus and activates the complex (PMID:10373560; 9001210; PMID:12814430). CDC25C responds to DNA damage via the phosphorylation by CHEK1 and CHEK2 (PMID:12478465). The phosphorylated CDC25C is then exported to the cytoplasm preventing the activation of nuclear CycB1/CDC2 (PMID:12814430). CDC25C activity is low during interphase and high during mitosis whereas WEE1 activity has an opposite behaviour.

Interactions:
1. WEE1 [nucleus] => WEE1 {phosphorylated} [nucleus] (catalysed by CHEK1 {phosphorylated at S317, phosphorylated at S345} [nucleus], cyclin B1*/CDC2 (cyclin B1:CDC2 {phosphorylated at Thr161}) [nucleus]; phosphorylation and inactivation of Wee1 kinase (yeast) Cyclin B phosphorylates Myt1 in vitro; PMID 8515817, 15070733, 7681363, 9268380)
2. cyclin B1*/CDC2 (cyclin B1:CDC2 {phosphorylated at Thr14}) [nucleus] => cyclin B1*/CDC2 (CDC2 {phosphorylated at Tyr15, phosphorylated at Thr14}:cyclin B1) [nucleus] (catalysed by WEE1 [nucleus]; CDC2 phosphorylation at Tyr15 by WEE1, only when CDC2 is bound to a cyclin. WEE1 allows CDC2 to stay in an inactive state after its translocation during G2.; PMID 12814430, 10373560, 8348613, 9001210, 1384126, 15037762)
3. CDC2/cyclin B1 (CDC2:cyclin B1) [nucleus] => cyclin B1*/CDC2 (cyclin B1:CDC2 {phosphorylated at Tyr15}) [nucleus] (catalysed by WEE1 [nucleus]; CDC2 phosphorylation at Tyr15 by WEE1, only when CDC2 is bound to a cyclin. WEE1 allows CDC2 to stay in an inactive state after its translocation in late G2; PMID 12814430, 10373560, 8348613, 9001210, 15037762)
4. CDK2:cyclin E1 [nucleus] => CDK2/cyclin E1 (CDK2 {phosphorylated at Tyr14, phosphorylated at Tyr15}:cyclin E1) [nucleus] (catalysed by WEE1 [nucleus])

Genes: CDK1, CCNB1, CCNB2, CCNB3, CDK2, CCNE1, CCNE2, WEE1, CHEK1